8-oxo-dGTP diphosphohydrolase
KEGG reaction R12533

## Equation
8-Oxo-dGTP + H2O <=> 8-Oxo-dGDP + Orthophosphate

## Compounds
H2O (C00001, H2O)
Orthophosphate (C00009, H3PO4)
8-Oxo-dGTP (C19967, C10H16N5O14P3)
8-Oxo-dGDP (C20176, C10H15N5O11P2)

## Enzymes
8-oxo-(d)GTP phosphatase (EC 3.6.1.69)

## Cross-references
RHEA: 59983
